CPN1 (Homo sapiens): relations recorded in Comparative Toxicogenomics Database
Gene-to-gene relations here were derived automatically, often by joining two papers through a shared chemical. They need not mean that one gene acts on the other.

CPN1 has its expression controlled by PPARA [PMID 19710929].
CPN1 has its state changed by CA1 [PMID 23720494, 23896426]; EGF [PMID 1502195, 23896426]; HSPA1B [PMID 16513158, 23896426]; IFNA1 [PMID 16005709, 23896426]; IFNA13 [PMID 16005709, 23896426]; IFNG [PMID 19306086, 23896426]; IL1A [PMID 1502195, 9278552, 23896426]; IL1B [PMID 1502195, 23896426]; IL6 [PMID 16513158, 20471814, 21333594, 23896426]; LEP [PMID 10965932, 23896426]; MCOLN1 [PMID 20864526, 23896426]; MIR182 [PMID 22045813, 23896426]; MIR183 [PMID 22045813, 23896426]; MIR96 [PMID 22045813, 23896426]; NBDY [PMID 23720494, 23896426]; NGB [PMID 19154338, 23896426]; PPCDC [PMID 23720494, 23896426]; PSEN1 [PMID 21239495, 23896426]; SLC11A2 [PMID 19306086, 23896426]; SLC30A1 [PMID 18615482, 23896426]; SLC30A2 [PMID 17065149, 17126599, 17349999, 19494234, 19496757, 23896426]; SLC30A3 [PMID 17349999, 23896426]; SLC30A5 [PMID 17234632, 23896426]; SLC30A8 [PMID 16984975, 23896426]; SLC39A1 [PMID 11301334, 12888280, 14525987, 15322118, 17126599, 23896426 and 1 more].
CPN1 has its state changed by SLC39A4 [PMID 12801924, 14709598, 15322118, 17126599, 17202136, 23896426]; SLC39A6 [PMID 12839489, 17126599, 18272141, 23896426]; SLC39A8 [PMID 18390834, 23896426]; SLC8A1 [PMID 10329968, 23896426]; TNF [PMID 7532385, 16513158, 19306086, 23896426]; TRPM7 [PMID 23896426, 30770447]; TRPV5 [PMID 23896426, 23968883]; TRPV6 [PMID 21146870, 23896426].
CPN1 is affected by 2,3,7,8-tetrachlorodibenzodioxine [PMID 16443690, 21570461, 21632981, 22298810]; N-Nitrosopyrrolidine [PMID 32234424]; O-methyleugenol [PMID 32234424]; Resveratrol [PMID 23557933]; Rosiglitazone [PMID 25572481]; Zinc deficiency; aflatoxin B1 [PMID 27153756]; aldehyde [PMID 25014914]; benzo[a]pyrene [PMID 27901495, 32234424]; butanal [PMID 26079696]; cadmium atom [PMID 24376830]; copper(II) sulfate [PMID 19549813]; cyclosporin A [PMID 25562108, 27989131]; nickel atom; pentanal [PMID 26079696]; perfluorononanoic acid [PMID 32588087]; pirinixic acid [PMID 19710929]; propanal [PMID 26079696]; quercetin [PMID 21632981]; silicon dioxide [PMID 25895662]; troglitazone [PMID 25572481]; valproic acid [PMID 25979313, 29154799].